EC 1.3.98.1: dihydroorotate dehydrogenase (fumarate) (BRENDA) (part 1 of 3)
Reaction: (S)-dihydroorotate + fumarate = Orotate + succinate
Class: Oxidoreductases > Acting on the CH-CH group of donors > With other, known, physiological acceptors
Synonyms: (DHO) dehydrogenase, 4,5-L-dihydroorotate:oxygen oxidoreductase, ACT/DHOD, class 1A DHOD, class 1A DHODH, class 1A dihydroorotate dehydrogenase, DHOD, DHOD1, DHOD2, DHOD3, DHODA, DHOdehase, DHODH, DHODH-1A, dihydroorotate dehydrogenase, dihydroorotate dehydrogenase class 1A, Dihydroorotate oxidase, LmDHODH, More, oxidase, dihydroorotate, TcDHOD
BRENDA pathways: non-pathway related
KEGG pathways: Pyrimidine metabolism
MetaCyc pathways: UMP biosynthesis II

Protein:
- Pseudomonas sp., Crithidia fasciculata, Rattus norvegicus, Plasmodium falciparum, Helicobacter pylori, Mus musculus, Lactococcus lactis, Escherichia coli, Saccharomyces cerevisiae, Leishmania major, Trypanosoma cruzi, Neobodo saliens, Trypanosoma cruzi Y, Trypanosoma brucei [Taylor 1966, Pascal 1983, Pascal 1984, Forman 1977, Baldwin 2005, Haque 2002, Loffler 2004, Ottosen 2002, Norager 2002, Vorisek 2002, Cordeiro 2006, Annoura 2005, Shi 2006, Feliciano 2006, Annoura 2007, Pinheiro 2008, Fagan 2007, Wolfe 2007, Zameitat 2007, Arakaki 2008, Cheleski 2010a, McDonald 2011, Cordeiro 2012, Ke 2011, Ganesan 2011]
- further papers [Reis 2016]
- 09, ATCC 13866; Lactobacillus delbrueckii subsp. bulgaricus [Taylor 1974, Taylor 1971]
- EATRO 110; Trypanosoma brucei brucei, Trypanosoma brucei brucei EATRO 110 [Pascal 1983]
- class 1A enzyme; Lactococcus lactis [Norager 2003]
- enzyme type 1S; Saccharolobus solfataricus [Sorensen 2002]
- family 1 enzyme A; Saccharomyces cerevisiae [Jordan 2000]
- family 1 enzymes A and B; Lactococcus lactis [Bjornberg 2001]
- family 2 enzyme; Escherichia coli [Bjornberg 2001]
- gene pyr4; Trypanosoma cruzi [Takashima 2002]
- only enzyme A; Lactococcus lactis [Rowland 1998, Nielsen 1996]
- patients with rheumatoid arthritis; Homo sapiens [Pawlik 2009]
- recombinant enzyme; Trypanosoma cruzi [Nara 2005]
- ACT-DHOD (Q6F4D1); Neobodo saliens [Annoura 2005]
- DHOD (Q6F4D0); Parabodo caudatus [Annoura 2005]
- DHOD (Q75XR0); Euglena gracilis [Annoura 2005]
- PFF0160c (Q08210) (synthetic construct); Plasmodium falciparum [Hurt 2006]
- pyr4 (Q4D3W2); Trypanosoma cruzi, Trypanosoma cruzi CL Brener [Inaoka 2005, Inaoka 2008, Cheleski 2010b, Silva 2013]
- pyr4 (Q4D3W2), Tc00.1047053511643.20 (Q4DEJ0), Tc00.1047053507091.40 (Q4DGV2); Trypanosoma cruzi [Sariego 2006]
- pyrD (Q8DVA1); Streptococcus mutans [Liu 2011]
- Q8MXD1; Toxoplasma gondii [Sierra Pagan 2003]

Reaction and mechanism:
- (S)-dihydroorotate + fumarate = orotate + succinate (cysteine and serine are active site base residues. One-site ping-pong mechanism with fumarate as electron acceptor); Escherichia coli, Lactococcus lactis [Bjornberg 2001]
- (S)-dihydroorotate + fumarate = orotate + succinate (light sensitivity seems to result in a conformational change and a partial loss of enzymatic activity); Lactobacillus delbrueckii subsp. bulgaricus [Taylor 1971]
- (S)-dihydroorotate + fumarate = orotate + succinate (mechanism, pyrimidine biosynthetic pathways); Crithidia fasciculata [Pascal 1984]
- (S)-dihydroorotate + fumarate = orotate + succinate (ping-pong bi-bi mechanism); Trypanosoma cruzi [Takashima 2002]
- (S)-dihydroorotate + fumarate = orotate + succinate (ping-pong mechanism); Lactococcus lactis [Nielsen 1996]
- (S)-dihydroorotate + fumarate = orotate + succinate (sulfhydryl groups suggested to be located near the active site, suggested that enzyme produces superoxide free radicals upon reaction with oxygen); Lactobacillus delbrueckii subsp. bulgaricus [Taylor 1974]
- (S)-dihydroorotate + fumarate = orotate + succinate (the active site contains a water filled cavity buried beneath a highly conserved and flexible loop. Orotate is bound by four conserved asparagine side chains. Implications for differences in substrate binding and in the catalytic mechanism between the different enzyme families are given); Lactococcus lactis [Rowland 1998]
- (S)-dihydroorotate + fumarate = orotate + succinate (two-site ping-pong mechanism, catalytic base is serine); Saccharolobus solfataricus [Sorensen 2002]

Natural substrates and products:
- (S)-dihydroorotate + acceptor -> orotate + reduced acceptor (fourth step in UMP-biosynthesis); Lactococcus lactis [Nielsen 1996]
- (S)-dihydroorotate + acceptor -> orotate + reduced acceptor (fourth step in synthesis of pyrimidine nucleotides); Lactococcus lactis, Saccharomyces cerevisiae [Rowland 1998, Jordan 2000]
- (S)-dihydroorotate + fumarate -> orotate + succinate; Leishmania major, Trypanosoma cruzi, Trypanosoma cruzi CL Brener [Reis 2016, Silva 2013]
- (S)-dihydroorotate + fumarate -> orotate + succinate (enzyme is responsible for biosynthesis of succinate and orotate); Trypanosoma cruzi [Takashima 2002]
- (S)-dihydroorotate + O2 -> orotate + H2O2 (pathway of pyrimidine biosynthesis, constitutive biosynthetic enzyme); Lactobacillus delbrueckii subsp. bulgaricus [Taylor 1974, Taylor 1971]
- L-dihydroorotate + fumarate -> orotate + succinate; Homo sapiens [Cheleski 2010b]
- L-dihydroorotate + fumarate -> orotate + succinate (DHODH catalyzes a coupled redox reaction in which dihydroorotate is oxidized to orotate and fumarate is reduced to succinate); Trypanosoma cruzi [Cheleski 2010a]

Substrates and products:
- does not perform electron transfer to menaquinone, Q0, Q1, Q2, QD, O2, or to NAD+; Trypanosoma brucei [Arakaki 2008]
- enzyme has methylviologen-fumarate reductase activity; Trypanosoma cruzi [Takashima 2002]
- maleate, glutaconate, cis-aconitate, trans-aconitate, and cinnamate do not function as electron acceptor; Saccharomyces cerevisiae [Zameitat 2007]
- no acceptor: fumarate, NAD+, coenzymes ubiquinone-6, ubiquinone-10; Saccharolobus solfataricus [Sorensen 2002]
- three-dimensional active site structure, profile of interactions for molecular recognition, interaction of DHODH with orotate via residues Asn212, Asn284, Ser215, Phe149, Lys100, Gly148, Asn217, Asn145, and Thr285, overview; Homo sapiens [Cheleski 2010b]
- (S)-dihydroorotate + acceptor -> orotate + reduced acceptor (2,6-dichlorophenolindophenol, potassium hexacyanoferrate(III) and molecular oxygen used as electron acceptors); Lactococcus lactis [Nielsen 1996]
- (S)-dihydroorotate + acceptor -> orotate + reduced acceptor (fumarate and ferricyanide tested as electron acceptors); Escherichia coli, Lactococcus lactis [Bjornberg 2001]
- (S)-dihydroorotate + acceptor -> orotate + reduced acceptor (preferred electron acceptors in the decreasing order: ferricyanide, 2,6-dichlorophenolindophenol, ubiquinone-0, fumarate and O2); Saccharomyces cerevisiae [Jordan 2000]
- (S)-dihydroorotate + ferricyanide -> orotate + ferrocyanide; Lactobacillus delbrueckii subsp. bulgaricus [Taylor 1971]
- (S)-dihydroorotate + ferricyanide -> orotate + ferrocyanide (ferricyanide usually used as electon acceptor in the assay); Lactobacillus delbrueckii subsp. bulgaricus [Taylor 1974]
- (S)-dihydroorotate + fumarate -> orotate + succinate; Trypanosoma cruzi, Lactococcus lactis, Leishmania major [Cheleski 2010a, McDonald 2011, Cordeiro 2012]
- (S)-dihydroorotate + fumarate => orotate + succinate; Trypanosoma cruzi [Takashima 2002]
- (S)-dihydroorotate + O2 -> orotate + H2O2; Trypanosoma cruzi [Takashima 2002]
- (S)-dihydroorotate + O2 -> orotate + H2O2 (different dihydroorotate isotopes tested for mechanistic and stereochemical analysis); Crithidia fasciculata [Pascal 1984]
- (S)-dihydroorotate + O2 -> orotate + H2O2 (ferricyanide as alternate electron acceptor, enzyme produced regardless of the carbon source); Pseudomonas sp. [Taylor 1966]
- (S)-dihydroorotate + O2 -> orotate + H2O2 (ferricyanide, 2,6-dichlorophenolindophenol, cytochrome c and quinones as alternate electron acceptor, with ferricyanide 12 times faster rate of catalysis than with air alone); Crithidia fasciculata, Trypanosoma brucei brucei, Trypanosoma brucei brucei EATRO 110 [Pascal 1983]
- (S)-dihydroorotate + O2 -> orotate + H2O2 (ferricyanide, cytochrome c and 2,6-dichlorophenolindolphenol as alternate electron acceptor); Lactobacillus delbrueckii subsp. bulgaricus [Taylor 1974]
- (S)-dihydroorotate + O2 -> orotate + H2O2 (redox dyes, 2,6-dichlorophenolindophenol, ferricyanide are most active electron acceptors, oxygen and cytochrome c are much slower); Lactobacillus delbrueckii subsp. bulgaricus [Taylor 1971]
- dihydroorotate + 2,3-dimethoxy-5-methyl-6-(3-methyl-2-butenyl)-1,4-benzoquinone -> orotate + reduced 2,3-dimethoxy-5-methyl-6-(3-methyl-2-butenyl)-1,4-benzoquinone; Plasmodium falciparum [Hurt 2006]
- dihydroorotate + 2,6-dichloroindophenol -> orotate + reduced 2,6-dichloroindophenol; Plasmodium falciparum [Hurt 2006]
- dihydroorotate + 2,6-dichlorophenolindophenol -> orotate + ?; Saccharolobus solfataricus [Sorensen 2002]
- dihydroorotate + 2,6-dichlorophenolindophenol -> orotate + reduced 2,6-dichlorophenolindophenol; Lactococcus lactis, Trypanosoma cruzi [Norager 2003, Takashima 2002, Wolfe 2007]
- dihydroorotate + acceptor -> orotate + reduced acceptor; Rattus norvegicus [Forman 1977]
- dihydroorotate + acceptor -> orotate + reduced acceptor (acceptor: 2,6-dichlorophenolindophenol); Lactococcus lactis, Saccharomyces cerevisiae [Nielsen 1996, Jordan 2000]
- dihydroorotate + acceptor -> orotate + reduced acceptor (acceptor: ferricyanide, coenzyme Q0, fumarate, molecular oxygen); Saccharomyces cerevisiae [Jordan 2000]
- dihydroorotate + acceptor -> orotate + reduced acceptor (acceptors: potassium hexacyanoferrate(III), to a lower extent molecular oxygen); Lactococcus lactis [Nielsen 1996]
- dihydroorotate + acceptor -> orotate + reduced acceptor (discussion of substrate binding and catalytic mechanism); Lactococcus lactis [Rowland 1998]
- dihydroorotate + acceptor -> orotate + reduced acceptor (kinetic isotope effects); Saccharomyces cerevisiae [Jordan 2000]
- dihydroorotate + acceptor -> orotate + reduced acceptor (no substrate: dihydrouracil); Lactococcus lactis [Nielsen 1996]
- dihydroorotate + acceptor -> orotate + reduced acceptor (not acceptors: NAD+, NADP+, coenzymes Q6, Q10, K2); Lactococcus lactis [Nielsen 1996]
- dihydroorotate + ferricyanide -> orotate + ferrocyanide; Saccharolobus solfataricus [Sorensen 2002]
- dihydroorotate + fumarate -> orotate + ?; Lactococcus lactis, Trypanosoma cruzi, Euglena gracilis, Neobodo saliens [Norager 2003, Takashima 2002, Annoura 2005, Sariego 2006]
- dihydroorotate + fumarate -> orotate + reduced fumarate; Trypanosoma cruzi, Lactococcus lactis, Leishmania major [Sariego 2006, Shi 2006, Feliciano 2006]
- dihydroorotate + fumarate -> orotate + succinate (prefers fumarate over ubiquinone-1); Neobodo saliens [Annoura 2007]
- dihydroorotate + O2 -> orotate + H2O2; Saccharolobus solfataricus, Lactococcus lactis, Trypanosoma cruzi [Sorensen 2002, Norager 2003, Takashima 2002]
- dihydroorotate + ubiquinone-1 -> orotate + ubiquinol-1; Neobodo saliens [Annoura 2007]
- dihydrooxonate + acceptor -> oxonate + reduced acceptor; Saccharomyces cerevisiae [Jordan 2000]
- dihydrooxonate + acceptor -> oxonate + reduced acceptor (fumarate and ferricyanide tested as electron acceptors); Escherichia coli, Lactococcus lactis [Bjornberg 2001]
- L-dihydroorotate + 2,6-dichloroindophenol -> orotate + ?; Plasmodium falciparum [Baldwin 2005]
- L-dihydroorotate + 2,6-dichlorophenolindophenol -> orotate + reduced 2,6-dichlorophenolindophenol; Saccharomyces cerevisiae [Zameitat 2007]
- L-dihydroorotate + CoQ -> orotate + ?; Plasmodium falciparum [Baldwin 2005]
- L-dihydroorotate + crotonate -> orotate + butanoate; Saccharomyces cerevisiae [Zameitat 2007]
- L-dihydroorotate + fumarate -> orotate + succinate; Trypanosoma cruzi, Trypanosoma cruzi Y, Lactococcus lactis [Pinheiro 2008, Fagan 2007, Cheleski 2010a]
- L-dihydroorotate + fumarate -> orotate + succinate (fumarate is the most effective electron acceptor); Saccharomyces cerevisiae [Zameitat 2007]
- L-dihydroorotate + mesaconate -> orotate + 2-methylbutanedioate; Saccharomyces cerevisiae [Zameitat 2007]
- L-dihydroorotate + O2 -> orotate + H2O2; Saccharomyces cerevisiae [Zameitat 2007]
- orotate + ferricyanide -> (S)-dihydroorotate + ferrocyanide; Trypanosoma cruzi [Takashima 2002]
- orotate + ferricyanide <=> (S)-dihydroorotate + ferrocyanide; Crithidia fasciculata [Pascal 1984]
- S-dihydroorotate + 2,6-dichlorophenolindophenol -> orotate + reduced 2,6-dichlorophenolindophenol; Trypanosoma brucei [Arakaki 2008]
- S-dihydroorotate + fumarate -> orotate + succinate (100% activity); Trypanosoma brucei [Arakaki 2008]
- S-dihydroorotate + menadione -> orotate + menadiol (20% activity with menadione compared to fumarate); Trypanosoma brucei [Arakaki 2008]

Cofactors:
- no FAD as prosthetic group; Lactobacillus delbrueckii subsp. bulgaricus [Taylor 1971]
- no cofactor: NAD+, coenzymes ubiquinone-6, ubiquinone-10; Saccharolobus solfataricus [Sorensen 2002]
- oxidized 2,6-dichlorophenol-indophenol, ferricyanide, or 1-ubiquinone can act as artificial electron acceptors; Trypanosoma cruzi [Takashima 2002]
- ferricyanide; Saccharolobus solfataricus [Sorensen 2002]
- flavin; Lactococcus lactis [Rowland 1998]
- flavin (contains 0.5 mol flavin per mol protein); Saccharomyces cerevisiae [Zameitat 2007]
- FMN; Trypanosoma cruzi, Escherichia coli, Lactococcus lactis, Trypanosoma brucei, Streptococcus mutans, Leishmania major [Takashima 2002, Norager 2002, Pinheiro 2008, Fagan 2007, Arakaki 2008, Liu 2011, Reis 2016, Silva 2013]
- FMN (1 mol per 55000 g of protein); Lactobacillus delbrueckii subsp. bulgaricus [Taylor 1971]
- FMN (flavoprotein, 1 FMN per subunit); Saccharomyces cerevisiae [Jordan 2000]
- FMN (flavoprotein, each mol of native dimer contains 1 mol of tightly bound FMN); Crithidia fasciculata [Pascal 1983]
- FMN (flavoprotein, enzyme contains 1 FMN as prosthetic group); Lactobacillus delbrueckii subsp. bulgaricus, Crithidia fasciculata [Taylor 1974, Taylor 1971, Pascal 1984]
- FMN (one molecule per subunit); Lactococcus lactis [Nielsen 1996]
- FMN (recombinant enzyme); Trypanosoma cruzi [Takashima 2002]
- FMN (two molecules per dimer in the asymmetric crystal unit); Leishmania major [Cordeiro 2012]
- ubiquinone-0; Saccharolobus solfataricus [Sorensen 2002]

Metals and ions:
- (NH4)2SO4 (enhances enzymatic activity up to a concentration of 0.0014 mM); Lactobacillus delbrueckii subsp. bulgaricus [Taylor 1971]

Activators (+):
- 2-mercaptoethanol (0.175 mM restores inhibited enzyme after 3 min incubation to 90% of full activity); Lactobacillus delbrueckii subsp. bulgaricus [Taylor 1974]
- IPTG (induces expression); Trypanosoma cruzi [Inaoka 2005]

Inhibitors (-):
- brequinar and DPC-AE661100 have no effect, even at a concentration of 1 mM; Plasmodium falciparum [Hurt 2006]
- inhibitor virtual screening, overview; Homo sapiens [Cheleski 2010b]
- markable sensitivity to sulfhydryl inhibitors; Lactobacillus delbrueckii subsp. bulgaricus [Taylor 1974]
- visible light is inactivating; Lactobacillus delbrueckii subsp. bulgaricus [Taylor 1971]
- 1,5-dihydrofuro[3,4-d]pyrimidine-2,4,7-trione; Homo sapiens [Cheleski 2010b]
- 1-(1-naphthyl)-3-[2-(trifluoromethyl)phenyl]urea (50% inhibition at 0.0004 mM, wild type, 0.00034 mM, mutant R265A, above 0.2, mutant H185A); Plasmodium falciparum [Baldwin 2005]
- 1-(2-methoxyphenyl)-3-(1-naphthyl)urea (50% inhibition at 0.00023 mM, wild type, 0.00024 mM, mutant R265A, 0.140, mutant H185A); Plasmodium falciparum [Baldwin 2005]
- 1-(4-Chloro-phenyl)-1H-pyrazole-3,5-dicarboxylic acid 3-(4-methyl-benzylamide) 5-phenylamide (minimum inhibitory concentration 0.032 mg/ml); Helicobacter pylori [Haque 2002]
- 1-(4-Chloro-phenyl)-1H-pyrazole-3,5-dicarboxylic acid 3-benzylamide 5-(isobutyl-amide) (minimum inhibitory concentration above 0.064 mg/ml); Helicobacter pylori [Haque 2002]
- 1-(4-Chloro-phenyl)-1H-pyrazole-3,5-dicarboxylic acid 3-benzylamide 5-[(4-carbamoyl-phenyl)-amide] (minimum inhibitory concentration 0.008 mg/ml); Helicobacter pylori [Haque 2002]
- 1-(4-Chloro-phenyl)-1H-pyrazole-3,5-dicarboxylic acid 5-[(4-piperidin-1-yl-phenyl)-amide] 3-[(pyridin-3-ylmethyl)-amide] (minimum inhibitory concentration 0.002 mg/ml); Helicobacter pylori [Haque 2002]
- 1-(4-Chloro-phenyl)-1H-pyrazole-3,5-dicarboxylic acid 5-phenylamide 3-[(pyridin-3-ylmethyl)-amide] (minimum inhibitory concentration 0.00025 mg/ml); Helicobacter pylori [Haque 2002]
- 1-(4-chlorophenyl)-3-quinolin-8-ylurea (50% inhibition at 0.00078 mM, wild type, 0.002 mM, mutant R265A, above 0.4, mutant H185A); Plasmodium falciparum [Baldwin 2005]
- 1-(4-Methoxy-phenyl)-1H-pyrazole-3,5-dicarboxylic acid 3-(isobutyl-amide) 5-[[4-(pyrrolidine-1-carbonyl)-phenyl]-amide] (minimum inhibitory concentration 0.064 mg/ml); Helicobacter pylori [Haque 2002]
- 1-(4-Methoxy-phenyl)-1H-pyrazole-3,5-dicarboxylic acid 3-benzhydryl-amide 5-benzylamide (minimum inhibitory concentration above 0.032 mg/ml); Helicobacter pylori [Haque 2002]
- 1-(4-Methoxy-phenyl)-1H-pyrazole-3,5-dicarboxylic acid 3-benzylamide 5-[[4-(pyrrolidine-1-carbonyl)-phenyl]-amide] (minimum inhibitory concentration 0.003 mg/ml); Helicobacter pylori [Haque 2002]
- 1-(4-Methoxy-phenyl)-1H-pyrazole-3,5-dicarboxylic acid 5-[[4-(pyrrolidine-1-carbonyl)-phenyl]-amide] 3-[(tetrahydro-furan-2-yl)-amide] (minimum inhibitory concentration above 0.032 mg/ml); Helicobacter pylori [Haque 2002]
- 1-(4-Methoxy-phenyl)-1H-pyrazole-3,5-dicarboxylic acid 5-benzylamide 3-[[4-(pyrrolidine-1-carbonyl)-phenyl]-amide] (minimum inhibitory concentration above 0.032 mg/ml); Helicobacter pylori [Haque 2002]
- 1-(4-Methoxy-phenyl)-1H-pyrazole-3,5-dicarboxylic acid 5-phenylamide 3-[(pyridin-3-ylmethyl)-amide] (minimum inhibitory concentration 0.0005 mg/ml); Helicobacter pylori [Haque 2002]
- 2,3-dihydrotriazolo[4,5-d]pyrimidine-5,7-dione; Homo sapiens [Cheleski 2010b]
- 2,6-dioxo-1,2,3,6-tetrahydropyrimidine-4-carboxylic acid; Homo sapiens [Cheleski 2010b]
- 2-methyl-3-nitro-N-[3-(trifluoromethyl)phenyl]benzamide (50% inhibition at 0.00008 mM, wild type, 0.00037 mM, mutant R265A, 0.120, mutant H185A); Plasmodium falciparum [Baldwin 2005]
- 2-methyl-N-1-naphthyl-3-nitrobenzamide (50% inhibition at 0.00008 mM, wild type, 0.00048 mM, mutant R265A, 0.180, mutant H185A); Plasmodium falciparum [Baldwin 2005]
- 2-thioorotate (orotate analogue, 50% inhibition at 0.018 mM); Saccharomyces cerevisiae [Jordan 2000]
- 3,4-dihydroxybenzoate; Lactococcus lactis [Wolfe 2007]
- 3,4-dihydroxybenzoate (competitive inhibition at 1 mM); Trypanosoma brucei [Arakaki 2008]
- 3,5-Dihydroxybenzoate; Lactococcus lactis [Wolfe 2007]
- 3,5-Dihydroxybenzoate (non-competitive inhibition at 1 mM); Trypanosoma brucei [Arakaki 2008]
- 4,6-dioxo-1,4,5,6-tetrahydro-1,3,5-triazine-2-carboxylic acid; Homo sapiens [Cheleski 2010b]
- 5-[(dimethylamino)methyl]-2,6-dioxo-1,2,3,6-tetrahydropyrimidine-4-carboxylic acid; Homo sapiens [Cheleski 2010b]
- 5-amino-2,6-dioxo-1,2,3,6-tetrahydropyrimidine-4-carboxylic acid; Homo sapiens [Cheleski 2010b]
- 5-aminoorotate (orotate analogue, 50% inhibition at 1.6 mM); Saccharomyces cerevisiae [Jordan 2000]
- 5-bromoorotate (orotate analogue, 50% inhibition at 0.016 mM); Saccharomyces cerevisiae [Jordan 2000]
- 5-fluoro-2,6-dioxo-1,2,3,6-tetrahydropyrimidine-4-carboxylic acid; Homo sapiens [Cheleski 2010b]
- 5-Fluoroorotate (orotate analogue, 50% inhibition at 0.055 mM); Saccharomyces cerevisiae [Jordan 2000]
- 5-nitro-2,6-dioxo-1,2,3,6-tetrahydropyrimidine-4-carboxylic acid; Homo sapiens [Cheleski 2010b]
- 5-nitroorotate (orotate analogue, 50% inhibition at 0.076 mM); Saccharomyces cerevisiae [Jordan 2000]
- 7,9-dihydro-3H-purine-2,6,8-trione; Homo sapiens [Cheleski 2010b]
- Barbiturate (dead-end inhibitor, competitive with respect to (S)-dihydroorotate); Trypanosoma cruzi [Takashima 2002]
- butyl 2,6-dioxo-1,2,3,6-tetrahydropyrimidine-4-carboxylate; Homo sapiens [Cheleski 2010b]
- HgCl2; Lactobacillus delbrueckii subsp. bulgaricus [Taylor 1974]
- L-orotate; Saccharomyces cerevisiae [Zameitat 2007]
- leflunomide (cell line A20R resistant to leflunomide shows enhanced expression of enzyme to bypass the inhibitory effect, following long-time exposure, enzyme gene amplification can be assumed); Mus musculus [Loffler 2004]
- Mercuric chloride (40% inhibition after 15 min at 0.000045 mM); Lactobacillus delbrueckii subsp. bulgaricus [Taylor 1974]
- methanol extract of brown algae Fucus evanescens (59% inhibition, noncompetitive); Trypanosoma cruzi [Nara 2005]
- methanol extract of brown algae Pelvetia babingtonii (58% inhibition, noncompetitive); Trypanosoma cruzi [Nara 2005]
- N-(2,4-dichlorophenyl)-2-naphthamide (50% inhibition at 0.00005 mM, wild type, 0.00008 mM, mutant R265A, above 0.05, mutant H185A); Plasmodium falciparum [Baldwin 2005]
- N-(2-fluorophenyl)naphthalene-2-carboxamide (50% inhibition at 0.00047 mM, wild type, 0.00030 mM, mutant R265A, 0.21, mutant H185A); Plasmodium falciparum [Baldwin 2005]
- N-(3,4-dichlorophenyl)-2-methyl-3-nitrobenzamide (50% inhibition at 0.00008 mM, wild type, 0.0028 mM, mutant R265A, 0.06, mutant H185A); Plasmodium falciparum [Baldwin 2005]
- N-(3,4-difluorophenyl)-2-methyl-3-nitrobenzamide (50% inhibition at 0.00026 mM, wild type, 0.00082 mM, mutant R265A, 0.25, mutant H185A); Plasmodium falciparum [Baldwin 2005]
- N-(3,5-dichlorophenyl)-2-methyl-3-nitrobenzamide (50% inhibition at 0.00002 mM, wild type, 0.0004 mM, mutant R265A, 0.13, mutant H185A); Plasmodium falciparum [Baldwin 2005]
- N-(3-bromophenyl)-2-methyl-3-nitrobenzamide (50% inhibition at 0.00006 mM, wild type, 0.0012 mM, mutant R265A, 0.140, mutant H185A); Plasmodium falciparum [Baldwin 2005]
- N-(3-chloro-4-fluorophenyl)-2-methyl-3-nitrobenzamide (50% inhibition at 0.0001 mM, wild type, 0.0005 mM, mutant R265A, 0.13, mutant H185A); Plasmodium falciparum [Baldwin 2005]
- N-(4-bromo-2-methylphenyl)-2-naphthamide (50% inhibition at 0.00005 mM, wild type, 0.00005 mM, mutant R265A, 0.57, mutant H185A); Plasmodium falciparum [Baldwin 2005]
- N-ethylmaleimide; Lactobacillus delbrueckii subsp. bulgaricus [Taylor 1974]
- N3-benzyl-1-(4-chlorophenyl)-N5-phenyl-1H-pyrazole-3,5-dicarboxamide (minimum inhibitory concentration 0.000125 mg/ml); Helicobacter pylori [Haque 2002]
- Orotate; Crithidia fasciculata [Pascal 1983]
- Orotate (competitive); Trypanosoma cruzi [Takashima 2002]
- Orotate (competitive product inhibition); Saccharolobus solfataricus [Sorensen 2002]
- Orotate (competitive to dihydroorotate in ferricyanide reduction assay); Lactobacillus delbrueckii subsp. bulgaricus [Taylor 1974]
- Orotate (competitive, with ferricyanide as electron acceptor); Saccharomyces cerevisiae [Jordan 2000]
- Orotate (competitively inhibits all three DHOD enzymes to a comparable level); Trypanosoma cruzi [Sariego 2006]
- orotate methyl ester (orotate analogue, 50% inhibition at 0.71 mM); Saccharomyces cerevisiae [Jordan 2000]
- oxonate (crystallization data); Trypanosoma cruzi [Inaoka 2008]
- oxonic acid (orotate analogue, 50% inhibition at 0.0099 mM); Saccharomyces cerevisiae [Jordan 2000]
- p-hydroxymercuribenzoate (98% inhibition after 5 min at 0.00227 mM); Lactobacillus delbrueckii subsp. bulgaricus [Taylor 1974]
- Salicylhydroxamic acid (weak inhibition, pH 9.0, 37°C); Crithidia fasciculata [Pascal 1983]
- suramin (weak inhibition, pH 9.0, 37°C); Crithidia fasciculata [Pascal 1983]
- Tiron (inhibits cytochrome c reduction and sulfite autoxidation); Lactobacillus delbrueckii subsp. bulgaricus [Taylor 1974]
- Uracil (orotate analogue, 50% inhibition at 2.5 mM); Saccharomyces cerevisiae [Jordan 2000]

References:
[Taylor 1966] Taylor, W.H.; Taylor, M.L.; Eames, D.F. Two functionally different dihydroorotic dehydrogenases in bacteria (1966), J. Bacteriol., 91, 2251-2256.
[Taylor 1974] Taylor, W.H.; Taylor, C.D.; Taylor, M.L. Biosynthetic dihydroorotate dehydrogenase from Lactobacillus bulgaricus: partial characterization of the enzyme (1974), J. Bacteriol., 119, 98-105.
[Pascal 1983] Pascal, R.A.; Le Trang, N.; Cerami, A.; Walsh, C. Purification and properties of dihydroorotate oxidase from Crithidia fasciculata and Trypanosoma brucei (1983), Biochemistry, 22, 171-178.
[Taylor 1971] Taylor, M.L.; Taylor, D.F.; Eames, W.H. Biosynthetic dihydroorotate dehydrogenase from Lactobacillus bulgaricus (1971), J. Bacteriol., 105, 1015-1027.
[Pascal 1984] Pascal, R.A.; Walsh, C.T. Mechanistic studies with deuterated dihydroorotates on the dihydroorotate oxidase from Crithidia fasciculata (1984), Biochemistry, 23, 2745-2752.
[Bjornberg 2001] Bjornberg, O.; Jordan, D.B.; Palfey, B.A.; Jensen, K.F. Dihydrooxonate is a substrate of dihydroorotate dehydrogenase (DHOD) providing evidence for involvement of cysteine and serine residues in base catalysis (2001), Arch. Biochem. Biophys., 391, 286-294.
[Rowland 1998] Rowland, P.; Bjornberg, O.; Nielsen, F.S.; Jensen, K.F.; Larsen, S. The crystal structure of Lactococcus lactis dihydroorotate dehydrogenase A complexed with the enzyme reaction product throws light on its enzymic function (1998), Protein Sci., 7, 1269-1279.
[Nielsen 1996] Nielsen, F.S.; Rowland, P.; Larsen, S.; Jensen, K.F. Purification and characterization of dihydroorotate dehydrogenase A from Lactococcus lactis, crystallization and preliminary X-ray diffraction studies of the enzyme (1996), Protein Sci., 5, 852-856.
[Jordan 2000] Jordan, D.B.; Bisaha, J.J.; Picollelli, M.A. Catalytic properties of dihydroorotate dehydrogenase from Saccharomyces cerevisiae: studies on pH, alternate substrates, and inhibitors (2000), Arch. Biochem. Biophys., 378, 84-92.
[Forman 1977] Forman, H.J.; Kennedy, J. Purification of the primary dihydroorotate dehydrogenase (oxidase) from rat liver mitochondria (1977), Prep. Biochem., 7, 345-355.
[Sierra Pagan 2003] Sierra Pagan, M.L.; Zimmermann, B.H. Cloning and expression of the dihydroorotate dehydrogenase from Toxoplasma gondii (2003), Biochim. Biophys. Acta, 1637, 178-181.
[Sorensen 2002] Sorensen, G.; Dandanell, G. A new type of dihydroorotate dehydrogenase, type 1S, from the thermoacidophilic archaeon Sulfolobus solfataricus (2002), Extremophiles, 6, 245-251.
[Norager 2003] Norager, S.; Arent, S.; Bjornberg, O.; Ottosen, M.; Lo Leggio, L.; Jensen, K.F.; Larsen, S. Lactococcus lactis dihydroorotate dehydrogenase A mutants reveal important facets of the enzymatic function (2003), J. Biol. Chem., 278, 28812-28822.
[Baldwin 2005] Baldwin, J.; Michnoff, C.H.; Malmquist, N.A.; White, J.; Roth, M.G.; Rathod, P.K.; Phillips, M.A. High-throughput screening for potent and selective inhibitors of Plasmodium falciparum dihydroorotate dehydrogenase (2005), J. Biol. Chem., 280, 21847-21853.
[Haque 2002] Haque, T.S.; Tadesse, S.; Marcinkeviciene, J.; Rogers, M.J.; Sizemore, C.; Kopcho, L.M.; Amsler, K.; Ecret, L.D.; Zhan, D.L.; Hobbs, F.; Slee, A.; Trainor, G.L.; Stern, A.M.; Copeland, R.A.; Combs, A.P. Parallel synthesis of potent, pyrazole-based inhibitors of Helicobacter pylori dihydroorotate dehydrogenase (2002), J. Med. Chem., 45, 4669-4678.
[Takashima 2002] Takashima, E.; Inaoka, D.K.; Osanai, A.; Nara, T.; Odaka, M.; Aoki, T.; Inaka, K.; Harada, S.; Kita, K. Characterization of the dihydroorotate dehydrogenase as a soluble fumarate reductase in Trypanosoma cruzi (2002), Mol. Biochem. Parasitol., 122, 189-200.
[Loffler 2004] Loffler, M.; Klein, A.; Hayek-Ouassini, M.; Knecht, W.; Konrad, L. Dihydroorotate dehydrogenase mRNA and protein expression analysis in normal and drug-resistant cells (2004), Nucleosides Nucleotides Nucleic Acids, 23, 1281-1285.
[Nara 2005] Nara, T.; Kamei, Y.; Tsubouchi, A.; Annoura, T.; Hirota, K.; Iizumi, K.; Dohmoto, Y.; Ono, T.; Aoki, T. Inhibitory action of marine algae extracts on the Trypanosoma cruzi dihydroorotate dehydrogenase activity and on the protozoan growth in mammalian cells (2005), Parasitol. Int., 54, 59-64.
[Ottosen 2002] Ottosen, M.B.; Bjornberg, O.; Norager, S.; Larsen, S.; Palfey, B.A.; Jensen, K.F. The dimeric dihydroorotate dehydrogenase A from Lactococcus lactis dissociates reversibly into inactive monomers (2002), Protein Sci., 11, 2575-2583.
[Norager 2002] Norager, S.; Jensen, K.F.; Bjornberg, O.; Larsen, S. E. coli dihydroorotate dehydrogenase reveals structural and functional distinctions between different classes of dihydroorotate dehydrogenases (2002), Structure, 10, 1211-1223.
[Vorisek 2002] Vorisek, J.; Technikova, Z.; Schwippel, J.; Benoist, P. Enzymatic activities of Ura2 and Ura1 proteins (aspartate carbamoyltransferase and dihydro-orotate dehydrogenase) are present in both isolated membranes and cytoplasm of Saccharomyces cerevisiae (2002), Yeast, 19, 449-457.
[Hurt 2006] Hurt, D.E.; Widom, J.; Clardy, J. Structure of Plasmodium falciparum dihydroorotate dehydrogenase with a bound inhibitor (2006), Acta Crystallogr. Sect. D, 62, 312-323.
[Inaoka 2005] Inaoka, D.K.; Takashima, E.; Osanai, A.; Shimizu, H.; Nara, T.; Aoki, T.; Harada, S.; Kita, K. Expression, purification and crystallization of Trypanosoma cruzi dihydroorotate dehydrogenase complexed with orotate (2005), Acta Crystallogr. Sect. F, 61, 875-878.
[Cordeiro 2006] Cordeiro, A.T.; Feliciano, P.R.; Nonato, M.C. Crystallization and preliminary X-ray diffraction analysis of Leishmania major dihydroorotate dehydrogenase (2006), Acta Crystallogr. Sect. F, 62, 1049-1051.
[Annoura 2005] Annoura, T.; Nara, T.; Makiuchi, T.; Hashimoto, T.; Aoki, T. The origin of dihydroorotate dehydrogenase genes of kinetoplastids, with special reference to their biological significance and adaptation to anaerobic, parasitic conditions (2005), J. Mol. Evol., 60, 113-127.
[Sariego 2006] Sariego, I.; Annoura, T.; Nara, T.; Hashimoto, M.; Tsubouchi, A.; Iizumi, K.; Makiuchi, T.; Murata, E.; Kita, K.; Aoki, T. Genetic diversity and kinetic properties of Trypanosoma cruzi dihydroorotate dehydrogenase isoforms (2006), Parasitol. Int., 55, 11-16.
[Shi 2006] Shi, J.; Dertouzos, J.; Gafni, A.; Steel, D.; Palfey, B.A. Single-molecule kinetics reveals signatures of half-sites reactivity in dihydroorotate dehydrogenase A catalysis (2006), Proc. Natl. Acad. Sci. USA, 103, 5775-5780.
[Feliciano 2006] Feliciano, P.R.; Cordeiro, A.T.; Costa-Filho, A.J.; Nonato, M.C. Cloning, expression, purification, and characterization of Leishmania major dihydroorotate dehydrogenase (2006), Protein Expr. Purif., 48, 98-103.
[Annoura 2007] Annoura, T.; Sariego, I.; Nara, T.; Makiuchi, T.; Fujimura, T.; Taka, H.; Mineki, R.; Murayama, K.; Aoki, T. Dihydroorotate dehydrogenase arises from novel fused gene product with aspartate carbamoyltransferase in Bodo saliens (2007), Biochem. Biophys. Res. Commun., 358, 253-258.
[Pinheiro 2008] Pinheiro, M.P.; Iulek, J.; Cristina Nonato, M. Crystal structure of Trypanosoma cruzi dihydroorotate dehydrogenase from Y strain (2008), Biochem. Biophys. Res. Commun., 369, 812-817.
[Fagan 2007] Fagan, R.L.; Jensen, K.F.; Bjoernberg, O.; Palfey, B.A. Mechanism of flavin reduction in the class 1A dihydroorotate dehydrogenase from Lactococcus lactis (2007), Biochemistry, 46, 4028-4036.
[Wolfe 2007] Wolfe, A.E.; Thymark, M.; Gattis, S.G.; Fagan, R.L.; Hu, Y.C.; Johansson, E.; Arent, S.; Larsen, S.; Palfey, B.A. Interaction of benzoate pyrimidine analogues with class 1A dihydroorotate dehydrogenase from Lactococcus lactis (2007), Biochemistry, 46, 5741-5753.
[Zameitat 2007] Zameitat, E.; Pierik, A.J.; Zocher, K.; Loeffler, M. Dihydroorotate dehydrogenase from Saccharomyces cerevisiae: spectroscopic investigations with the recombinant enzyme throw light on catalytic properties and metabolism of fumarate analogues (2007), FEMS Yeast Res., 7, 897-904.
[Arakaki 2008] Arakaki, T.L.; Buckner, F.S.; Gillespie, J.R.; Malmquist, N.A.; Phillips, M.A.; Kalyuzhniy, O.; Luft, J.R.; Detitta, G.T.; Verlinde, C.L.; Van Voorhis, W.C.; Hol, W.G.; Merritt, E.A. Characterization of Trypanosoma brucei dihydroorotate dehydrogenase as a possible drug target; structural, kinetic and RNAi studies (2008), Mol. Microbiol., 68, 37-50.
[Inaoka 2008] Inaoka, D.; Sakamoto, K.; Shimizu, H.; Shiba, T.; Kurisu, G.; Nara, T.; Aoki, T.; Kita, K.; Harada, S. Structures of Trypanosoma cruzi dihydroorotate dehydrogenase complexed with substrates and products: Atomic resolution insights into mechanisms of dihydroorotate oxidation and fumarate reduction (2008), Biochemistry, 47, 10881-10891.
[Pawlik 2009] Pawlik, A.; Herczynska, M.; Kurzawski, M.; Safranow, K.; Dziedziejko, V.; Drozdzik, M. The effect of exon (19C>A) dihydroorotate dehydrogenase gene polymorphism on rheumatoid arthritis treatment with leflunomide (2009), Pharmacogenomics, 10, 303-309.
[Cheleski 2010a] Cheleski, J.; Wiggers, H.J.; Citadini, A.P.; da Costa Filho, A.J.; Nonato, M.C.; Montanari, C.A. Kinetic mechanism and catalysis of Trypanosoma cruzi dihydroorotate dehydrogenase enzyme evaluated by isothermal titration calorimetry (2010), Anal. Biochem., 399, 13-22.
[Cheleski 2010b] Cheleski, J.; Rocha, J.R.; Pinheiro, M.P.; Wiggers, H.J.; da Silva, A.B.; Nonato, M.C.; Montanari, C.A. Novel insights for dihydroorotate dehydrogenase class 1A inhibitors discovery (2010), Eur. J. Med. Chem., 45, 5899-5909.
[Liu 2011] Liu, Y.; Gao, Z.Q.; Liu, C.P.; Xu, J.H.; Li, L.F.; Ji, C.N.; Su, X.D.; Dong, Y.H. Structure of the putative dihydroorotate dehydrogenase from Streptococcus mutans (2011), Acta Crystallogr. Sect. F, 67, 182-187.
[McDonald 2011] McDonald, C.A.; Palfey, B.A. Substrate binding and reactivity are not linked: grafting a proton-transfer network into a Class 1A dihydroorotate dehydrogenase (2011), Biochemistry, 50, 2714-2716.
[Cordeiro 2012] Cordeiro, A.T.; Feliciano, P.R.; Pinheiro, M.P.; Nonato, M.C. Crystal structure of dihydroorotate dehydrogenase from Leishmania major (2012), Biochimie, 94, 1739-1748.
[Ke 2011] Ke, H.; Morrisey, J.M.; Ganesan, S.M.; Painter, H.J.; Mather, M.W.; Vaidya, A.B. Variation among Plasmodium falciparum strains in their reliance on mitochondrial electron transport chain function (2011), Eukaryot. Cell, 10, 1053-1061.
[Ganesan 2011] Ganesan, S.M.; Morrisey, J.M.; Ke, H.; Painter, H.J.; Laroiya, K.; Phillips, M.A.; Rathod, P.K.; Mather, M.W.; Vaidya, A.B. Yeast dihydroorotate dehydrogenase as a new selectable marker for Plasmodium falciparum transfection (2011), Mol. Biochem. Parasitol., 177, 29-34.
[Reis 2016] Reis, R.A.; Ferreira, P.; Medina, M.; Nonato, M.C. The mechanistic study of Leishmania major dihydro-orotate dehydrogenase based on steady- and pre-steady-state kinetic analysis (2016), Biochem. J., 473, 651-660.
[Silva 2013] Silva, N.d.e..F.; Lameira, J.; Alves, C.N.; Marti, S. Computational study of the mechanism of half-reactions in class 1A dihydroorotate dehydrogenase from Trypanosoma cruzi (2013), Phys. Chem. Chem. Phys., 15, 18863-18871.